L-methionine biosynthesis via salvage pathway in Pseudomonas putida (strain ATCC 47054 / DSM 6125 / CFBP 8728 / NCIMB 11950 / KT2440)

Class: Amino-acid biosynthesis

Sub-pathway: L-methionine from S-methyl-5-thio-alpha-D-ribose 1-phosphate
Step 1 of 6: Methylthioribose-1-phosphate isomerase, gene mtnA (PP_1766), UniProt Q88M09, EC 5.3.1.23
  5-(methylsulfanyl)-alpha-D-ribose 1-phosphate = 5-(methylsulfanyl)-D-ribulose 1-phosphate [RHEA:19989]
  Evidence for the pathway: by sequence model
